KRTAP4-4
Organism: Homo sapiens
Identifier: Q9BYR3
Protein name: Keratin-associated protein 4-4

Regulation collected from pathway and interaction resources:
- Binding partners, no direction known: KRTAP10-8 [HuRI, IntAct; PMID 32296183]

Intercellular roles and location: intracellular